Organism: Staphylococcus aureus (strain N315)

Member: Aconitate hydratase A, gene acnA (SA1184), UniProt P99148, EC 4.2.1.3, 4.2.1.99
  citrate = D-threo-isocitrate [RHEA:10336]
  (2S,3R)-3-hydroxybutane-1,2,3-tricarboxylate = 2-methyl-cis-aconitate + H2O [RHEA:17941]
  Cofactors: [4Fe-4S] cluster
  Function: Involved in the catabolism of short chain fatty acids (SCFA) via the tricarboxylic acid (TCA)(acetyl degradation route) and probably the 2-methylcitrate cycle I (propionate degradation route). Catalyzes the reversible isomerization of citrate to isocitrate via cis-aconitate. Could catalyze the hydration of 2-methyl-cis-aconitate to yield (2R,3S)-2-methylisocitrate. The apo form of AcnA functions as a RNA-binding regulatory protein.
  Evidence for the pathway: by similarity

Pathway: propanoate degradation (organic acid metabolism) in Staphylococcus aureus (strain N315).
